Idh3a (MGI:MGI:1915084)
GO-CAM causal activity model. Organism: Mus musculus.

Other statements:
- Idh3a (located in mitochondrion (part of brain)) [PMID 14651853]
- Idh3a (located in mitochondrion (part of heart)) [PMID 14651853]
- Idh3a (located in mitochondrion (part of liver)) [PMID 14651853]
- Idh3a (located in mitochondrion (part of metanephros)) [PMID 14651853]
- Idh3a (located in mitochondrion) [PMID 18614015]